Curated chemical-gene interactions, Comparative Toxicogenomics Database
Organism: Oncorhynchus kisutch

The compound results in decreased activity of protein:
- ACHE (PMID 19337507)

Interactions in context:
- the compound promotes the reaction [Carbofuran results in decreased activity of ACHE protein] (PMID 19337507)
- the compound promotes the reaction [Chlorpyrifos results in decreased activity of ACHE protein] (PMID 19337507)
- the compound promotes the reaction [Diazinon results in decreased activity of ACHE protein] (PMID 19337507)
- the compound promotes the reaction [Malathion results in decreased activity of ACHE protein] (PMID 19337507)
- Carbofuran results in increased activity of [the compound results in decreased activity of ACHE protein] (PMID 19337507)
- Chlorpyrifos results in increased activity of [the compound results in decreased activity of ACHE protein] (PMID 19337507)
- Diazinon results in increased activity of [the compound results in decreased activity of ACHE protein] (PMID 19337507)
- Malathion results in increased activity of [the compound results in decreased activity of ACHE protein] (PMID 19337507)

Compound: Carbaryl (MeSH D012721)
